New pathway map viewer with a side panel for client-side operations
KEGG: integrating viruses and cellular organisms. Minoru Kanehisa, et al. Nucleic Acids Res. 2021 Jan 8;49(D1):D545-D551. PMC7779016, F2

The new pathway map viewer with a side panel for client-side operations. Here the human pathway map hsa00600 for sphingolipid metabolism is shown with the module M00094 for ceramide biosynthesis in red and the network N00642 for saposin (PSAP) stimulation of GBA (3.2.1.45) and GALC (3.2.1.46) in purple. The saposin node and regulatory links are not present in the original map and are displayed only when this network is selected.
